Reaction: (2E)-geranyl diphosphate (MNXM100) + esculetin (MNXM8593) = diphosphate (MNXM11) + 8-geranylesculetin (MNXM163224)
Mass and charge balanced.

The same reaction in each source database:
- KEGG: Geranyl diphosphate + Esculetin <=> Diphosphate + 8-Geranylesculetin
- MetaCyc: geranyl diphosphate + esculetin => diphosphate + 8-geranylesculetin
- Rhea: esculetin + (2E)-geranyl diphosphate = 8-geranylesculetin + diphosphate
- ModelSEED: Geranyldiphosphate + Esculetin = PPi + H+ + 8-geranylesculetin

Names: geranyl-diphosphate:esculetin 8-geranyltransferase; coumarin 8-geranyltransferase
EC numbers: 2.5.1.138 (coumarin 8-geranyltransferase)
Source identifiers: KEGG R11603, MetaCyc RXN-18496, Rhea 51864, ModelSEED rxn44712
MetaNetX MNXR169755
